Compound: 1,4-beta-D-Xylan
KEGG compound C02352
Also called: (1,4-beta-D-Xylan)n; (1,4-beta-D-Xylan)n+1

[Properties]
Formula: (C5H8O4)n

[Reactions]
D-Xylose + 1,4-beta-D-Xylan <=> 1,4-beta-D-Xylan + H2O (R01433, EC 3.2.1.37)
UDP-D-xylose + 1,4-beta-D-Xylan <=> UDP + 1,4-beta-D-Xylan (R03928, EC 2.4.2.24)

[Pathways]
Amino sugar and nucleotide sugar metabolism (map00520)
Metabolic pathways (map01100)

[Comment]
Same as: G10512

[Cross-references]
CAS: 9014-63-5
PubChem: 5399
